# Prkag1, protein kinase, AMP-activated, gamma 1 non-catalytic subunit (Rattus norvegicus)

Lipid-related gene in the LIPID MAPS Proteome Database (LMP012517). Gene ID 25520. UniProt P80385.

Synonyms: Prkaac; Prkga1;
Alternate names: 5'-AMP-activated protein kinase subunit gamma-1; AMPKg; AMPK gamma1; AMPK gamma-1 chain; AMPK subunit gamma-1; Protein kinase AMP-activated gamma; AMP-activated protein kinase, noncatalytic gamma-1 subunit;
Map Location: chromosome:7
Summary: non-catalytic component of the heterotrimeric AMP-activated protein kinase; may phosphorylate and inactivate enzymes involved in lipid metabolism; may play a role in response to metabolic stress [RGD, Feb 2006]
Function: AMP/ATP-binding subunit of AMP-activated protein kinase (AMPK), an energy sensor protein kinase that plays a key role in regulating cellular energy metabolism. In response to reduction of intracellular ATP levels, AMPK activates energy-producing pathways and inhibits energy-consuming processes: inhibits protein, carbohydrate and lipid biosynthesis, as well as cell growth and proliferation. AMPK acts via direct phosphorylation of metabolic enzymes, and by longer-term effects via phosphorylation of transcription regulators. Also acts as a regulator of cellular polarity by remodeling the actin cytoskeleton; probably by indirectly activating myosin. Gamma non-catalytic subunit mediates binding to AMP, ADP and ATP, leading to activate or inhibit AMPK: AMP-binding results in allosteric activation of alpha catalytic subunit (PRKAA1 or PRKAA2) both by inducing phosphorylation and preventing dephosphorylation of catalytic subunits. ADP also stimulates phosphorylation, without stimulating already phosphorylated catalytic subunit. ATP promotes dephosphorylation of catalytic subunit, rendering the AMPK enzyme inactive
Ptm: Phosphorylated by ULK1 and ULK2; leading to negatively regulate AMPK activity and suggesting the existence of a regulatory feedback loop between ULK1, ULK2 and AMPK. There is some ambiguity for a phosphosite: Ser-260/Thr-262
Similarity: Belongs to the 5'-AMP-activated protein kinase gamma subunit family
Similarity: Contains 4 CBS domains. {ECO:0000255 PROSITE- ProRule:PRU00703}.
Subunit: AMPK is a heterotrimer of an alpha catalytic subunit (PRKAA1 or PRKAA2), a beta (PRKAB1 or PRKAB2) and a gamma non- catalytic subunits (PRKAG1, PRKAG2 or PRKAG3). Interacts with FNIP1 and FNIP2. {ECO:0000269 PubMed:17851531, ECO:0000269 PubMed:21399626}.
Tissue Specificity: Highly expressed in heart and brain, also found in kidney, white adipose tissue, lung and spleen.
KEGG pathways: Adipocytokine signaling pathway; AMPK signaling pathway; Circadian rhythm; FoxO signaling pathway; Hypertrophic cardiomyopathy (HCM); Insulin signaling pathway; Non-alcoholic fatty liver disease (NAFLD); Oxytocin signaling pathway
Reactome pathways: Activation of PPARGC1A (PGC-1alpha) by phosphorylation; Energy dependent regulation of mTOR by LKB1-AMPK; IGF1R signaling cascade; Insulin receptor signalling cascade; IRS-mediated signalling; IRS-related events; IRS-related events triggered by IGF1R; Membrane Trafficking; Mitochondrial biogenesis; mTOR signalling; Organelle biogenesis and maintenance; PI3K Cascade; PKB-mediated events; Regulation of AMPK activity via LKB1; Regulation of Rheb GTPase activity by AMPK; Signaling by Insulin receptor; Signaling by Type 1 Insulin-like Growth Factor 1 Receptor (IGF1R); Signal Transduction; Translocation of GLUT4 to the plasma membrane
GO function: ADP binding (IDA); AMP binding (IDA); ATP binding (IDA); protein kinase activity (IEA); protein kinase binding (IPI)
GO process: fatty acid biosynthetic process (IEA); positive regulation of gene expression (IEA); protein heterooligomerization (IDA); regulation of catalytic activity (IDA)
GO component: AMP-activated protein kinase complex (IDA); extracellular vesicular exosome (IEA); nucleoplasm (TAS); protein complex (IDA)
Domains: CBS domain